Complex: Phosphatidylinositol 3-kinase complex, class III, ATG14 variant
Organism: Homo sapiens
Complex Portal accession: CPX-73
Also called: 1-phosphatidylinositol 3-kinase complex; PtdIns-3-kinase complex; PI3-kinase complex; ATP:1-phosphatidyl-1D-myo-inositol 3-phosphotransferase complex; PI3K complex; PIK3C3-C1 complex; PK3C3-PI3R4-BECN1-BAKOR complex; phosphoinositide 3-kinase complex
Assembly: Heterotetramer

A phosphatidylinositol 3-kinase complex that specifically phosphorylates 1-phosphatidyl-1D-myo-inositol(1-) (CHEBI:57880) in an ATP- and Mn(2+)-dependent manner. Plays a key role in initiation and maturation of autophagosomes, involved in the transport of lysosomal enzyme precursors to lysosomes, required for transport from early to late endosomes.

Gene Ontology: 1-phosphatidylinositol-3-kinase activity (GO:0016303); ATP binding (GO:0005524); autophagic vacuole maturation (GO:0097352); phosphatidylinositol-3-phosphate biosynthetic process (GO:0036092); early endosome to late endosome transport (GO:0045022); regulation of macroautophagy (GO:0016241); protein targeting to lysosome (GO:0006622); phosphatidylinositol 3-kinase complex, class III (GO:0035032)

Components:
- BECN1 (Beclin-1, UniProt Q14457), 1 copy
- ATG14 (Beclin 1-associated autophagy-related key regulator, UniProt Q6ZNE5), 1 copy
- PIK3C3 (Phosphatidylinositol 3-kinase catalytic subunit type 3, UniProt Q8NEB9), 1 copy
- PIK3R4 (Phosphoinositide 3-kinase regulatory subunit 4, UniProt Q99570), 1 copy

Ligands: specific substrate: 1-phosphatidyl-1D-myo-inositol(1−) (CHEBI:57880)
EC: 2.7.1.137
Rhea reactions: RHEA:12709
Reactome: R-HSA-74693, R-HSA-188015
PDB structures: 8sor
EMDB maps: EMD-2846, EMD-40669
Evidence: physical interaction evidence used in manual assertion (ECO:0000353); intact:EBI-10688703
References: PMID 16467569